MNXR123583: trehalose-trans-keto-mono-mycolate transport

Reaction: H(+) (MNXM1) [side 1] + ADP (MNXM40333) [side 1] + trehalose-trans-keto-mono-mycolate (MNXM7834) [side 2] + phosphate (MNXM9) [side 1] = ATP (MNXM3) [side 1] + trehalose-trans-keto-mono-mycolate (MNXM7834) [side 1] + H2O (WATER) [side 1]
Mass and charge balanced. Transport between compartments.
Compounds:
- H(+) (MNXM1; mnx:PROTON), H, charge 1, SMILES [H+]
- ADP (MNXM40333; chebi:456216), C10H12N5O10P2, charge -3, SMILES NC1=NC=NC2=C1N=CN2[C@@H]1O[C@H](COP(=O)([O-])OP(=O)([O-])[O-])[C@@H](O)[C@H]1O
- trehalose-trans-keto-mono-mycolate (MNXM7834; metacycM:CPD1G-1354), C98H188O14, charge 0, SMILES CCCCCCCCCCCCCCCCCCCCCCCCCCC(C(=O)OC[C@H]1O[C@H](O[C@H]2O[C@H](CO)[C@@H](O)[C@H](O)[C@H]2O)[C@H](O)[C@@H](O)[C@@H]1O)[C@H](O)CCCCCCCCCCCCCCCCC1CC1C(C)CCCCCCCCCCCCCCCCC(=O)C(C)CCCCCCCCCCCCCCCCC
- phosphate (MNXM9; chebi:43474), HO4P, charge -2, SMILES [H]OP(=O)([O-])[O-]
- ATP (MNXM3; chebi:30616), C10H12N5O13P3, charge -4, SMILES NC1=NC=NC2=C1N=CN2[C@@H]1O[C@H](COP(=O)([O-])OP(=O)([O-])OP(=O)([O-])[O-])[C@@H](O)[C@H]1O
- H2O (WATER; mnx:WATER), H2O, charge 0, SMILES [H]O[H]
EC numbers: 3.6.3.-; 7.5.2

The same reaction in each source database:
- MetaCyc RXN1G-474 (trehalose-trans-keto-mono-mycolate transport): ATP [inside] + trehalose-trans-keto-mono-mycolate [inside] + H2O [inside] => ADP [inside] + trehalose-trans-keto-mono-mycolate [outside] + phosphate [inside] + H+ [inside]
- ModelSEED rxn26667 (trehalose-trans-keto-mono-mycolate transport; RXN1G-474.cp): H2O [inside] + ATP [inside] + trehalose-trans-keto-mono-mycolate [inside] = ADP [inside] + Phosphate [inside] + H+ [inside] + trehalose-trans-keto-mono-mycolate [outside]
